Organism: Clostridium botulinum (strain Okra / Type B1)

Sub-pathway: (S)-dihydroorotate from bicarbonate
Step 2 of 3: Aspartate carbamoyltransferase catalytic subunit, gene pyrB (CLD_1290), UniProt B1INE7, EC 2.1.3.2
  carbamoyl phosphate + L-aspartate = N-carbamoyl-L-aspartate + phosphate + H(+) [RHEA:20013]
  Evidence for the pathway: by sequence model

Sub-pathway: UMP from orotate
Step 1 of 2: Orotate phosphoribosyltransferase, gene pyrE (CLD_1296), UniProt B1INE1, EC 2.4.2.10
  orotidine 5'-phosphate + diphosphate = orotate + 5-phospho-alpha-D-ribose 1-diphosphate [RHEA:10380]
  Cofactors: Mg(2+)
  Evidence for the pathway: by sequence model
Step 2 of 2: Orotidine 5'-phosphate decarboxylase, gene pyrF (CLD_1293), UniProt B1INE4, EC 4.1.1.23
  orotidine 5'-phosphate + H(+) = UMP + CO2 [RHEA:11596]
  Evidence for the pathway: by sequence model

Pathway: UMP biosynthesis via de novo pathway (pyrimidine metabolism) in Clostridium botulinum (strain Okra / Type B1).
